Proposed model to explain how AQP1 was regulated at the immediate response and a early response phases
Aquaporin 1 mediates early responses to osmotic stimuli in endothelial cells via the calmodulin pathway. Yong Jiang, et al. FEBS Open Bio. 2021 Jan;11(1):75-84. PMC7780103, F5

A proposed model to explain how AQP1 was regulated at the immediate response and a early response phases. Dotted shape indicated the original size of the cell while the red line showed the cell size after exposure to osmotic stimuli.

Possible Homo sapiens genes, matched automatically to the figure's text: AQP1, PRKCA, PRKCE, PRKCG, PRKCH, PRKCQ, PRKCB, PRKCD, PRKCI, PRKCZ, PRKD3, CAMK2B, CAMK4, CAMK2A, CAMK2D, CAMK2G, CAMK1, CAMK1D, CAMK1G
